Pathway: chorismate biosynthesis
Organism: Candida albicans (strain SC5314 / ATCC MYA-2876) (Yeast)

Class: Metabolic intermediate biosynthesis

Sub-pathway: chorismate from D-erythrose 4-phosphate and phosphoenolpyruvate
Step 1 of 7: Phospho-2-dehydro-3-deoxyheptonate aldolase, phenylalanine-inhibited, gene ARO3 (CAALFM_C202030WA), UniProt P34725, EC 2.5.1.54
  D-erythrose 4-phosphate + phosphoenolpyruvate + H2O = 7-phospho-2-dehydro-3-deoxy-D-arabino-heptonate + phosphate [RHEA:14717] PMID:7901125
  Regulation: Inhibited by phenyalanine.
  Location: Cytoplasm
  Evidence for the pathway: experimental (PMID:7901125)
Step 1 of 7: Phospho-2-dehydro-3-deoxyheptonate aldolase, tyrosine-inhibited, gene ARO4 (CAALFM_C105110CA), UniProt P79023, EC 2.5.1.54
  D-erythrose 4-phosphate + phosphoenolpyruvate + H2O = 7-phospho-2-dehydro-3-deoxy-D-arabino-heptonate + phosphate [RHEA:14717]
  Regulation: Inhibited by tyrosine.
  Location: Cytoplasm
Step 2 of 7: Pentafunctional AROM polypeptide, gene ARO1 (CAALFM_C400890WA), UniProt Q5AME2, EC 4.2.3.4, 2.5.1.19, 2.7.1.71, 4.2.1.10, 1.1.1.25
  7-phospho-2-dehydro-3-deoxy-D-arabino-heptonate = 3-dehydroquinate + phosphate [RHEA:21968]
  3-dehydroquinate = 3-dehydroshikimate + H2O [RHEA:21096]
  shikimate + NADP(+) = 3-dehydroshikimate + NADPH + H(+) [RHEA:17737]
  shikimate + ATP = 3-phosphoshikimate + ADP + H(+) [RHEA:13121]
  3-phosphoshikimate + phosphoenolpyruvate = 5-O-(1-carboxyvinyl)-3-phosphoshikimate + phosphate [RHEA:21256]
  Cofactors: Zn(2+)
  Location: Cytoplasm
  Function: The AROM polypeptide catalyzes 5 consecutive enzymatic reactions in prechorismate polyaromatic amino acid biosynthesis.
  Evidence for the pathway: by sequence model
Step 3 of 7: Pentafunctional AROM polypeptide, gene ARO1 (CAALFM_C400890WA), UniProt Q5AME2, EC 4.2.3.4, 2.5.1.19, 2.7.1.71, 4.2.1.10, 1.1.1.25
  7-phospho-2-dehydro-3-deoxy-D-arabino-heptonate = 3-dehydroquinate + phosphate [RHEA:21968]
  3-dehydroquinate = 3-dehydroshikimate + H2O [RHEA:21096]
  shikimate + NADP(+) = 3-dehydroshikimate + NADPH + H(+) [RHEA:17737]
  shikimate + ATP = 3-phosphoshikimate + ADP + H(+) [RHEA:13121]
  3-phosphoshikimate + phosphoenolpyruvate = 5-O-(1-carboxyvinyl)-3-phosphoshikimate + phosphate [RHEA:21256]
  Cofactors: Zn(2+)
  Location: Cytoplasm
  Function: The AROM polypeptide catalyzes 5 consecutive enzymatic reactions in prechorismate polyaromatic amino acid biosynthesis.
  Evidence for the pathway: by sequence model
Step 4 of 7: Pentafunctional AROM polypeptide, gene ARO1 (CAALFM_C400890WA), UniProt Q5AME2, EC 4.2.3.4, 2.5.1.19, 2.7.1.71, 4.2.1.10, 1.1.1.25
  7-phospho-2-dehydro-3-deoxy-D-arabino-heptonate = 3-dehydroquinate + phosphate [RHEA:21968]
  3-dehydroquinate = 3-dehydroshikimate + H2O [RHEA:21096]
  shikimate + NADP(+) = 3-dehydroshikimate + NADPH + H(+) [RHEA:17737]
  shikimate + ATP = 3-phosphoshikimate + ADP + H(+) [RHEA:13121]
  3-phosphoshikimate + phosphoenolpyruvate = 5-O-(1-carboxyvinyl)-3-phosphoshikimate + phosphate [RHEA:21256]
  Cofactors: Zn(2+)
  Location: Cytoplasm
  Function: The AROM polypeptide catalyzes 5 consecutive enzymatic reactions in prechorismate polyaromatic amino acid biosynthesis.
  Evidence for the pathway: by sequence model
Step 5 of 7: Pentafunctional AROM polypeptide, gene ARO1 (CAALFM_C400890WA), UniProt Q5AME2, EC 4.2.3.4, 2.5.1.19, 2.7.1.71, 4.2.1.10, 1.1.1.25
  7-phospho-2-dehydro-3-deoxy-D-arabino-heptonate = 3-dehydroquinate + phosphate [RHEA:21968]
  3-dehydroquinate = 3-dehydroshikimate + H2O [RHEA:21096]
  shikimate + NADP(+) = 3-dehydroshikimate + NADPH + H(+) [RHEA:17737]
  shikimate + ATP = 3-phosphoshikimate + ADP + H(+) [RHEA:13121]
  3-phosphoshikimate + phosphoenolpyruvate = 5-O-(1-carboxyvinyl)-3-phosphoshikimate + phosphate [RHEA:21256]
  Cofactors: Zn(2+)
  Location: Cytoplasm
  Function: The AROM polypeptide catalyzes 5 consecutive enzymatic reactions in prechorismate polyaromatic amino acid biosynthesis.
  Evidence for the pathway: by sequence model
Step 6 of 7: Pentafunctional AROM polypeptide, gene ARO1 (CAALFM_C400890WA), UniProt Q5AME2, EC 4.2.3.4, 2.5.1.19, 2.7.1.71, 4.2.1.10, 1.1.1.25
  7-phospho-2-dehydro-3-deoxy-D-arabino-heptonate = 3-dehydroquinate + phosphate [RHEA:21968]
  3-dehydroquinate = 3-dehydroshikimate + H2O [RHEA:21096]
  shikimate + NADP(+) = 3-dehydroshikimate + NADPH + H(+) [RHEA:17737]
  shikimate + ATP = 3-phosphoshikimate + ADP + H(+) [RHEA:13121]
  3-phosphoshikimate + phosphoenolpyruvate = 5-O-(1-carboxyvinyl)-3-phosphoshikimate + phosphate [RHEA:21256]
  Cofactors: Zn(2+)
  Location: Cytoplasm
  Evidence for the pathway: by sequence model
